MNXR186162: reaction in the MetaNetX namespace

Reaction: beta-D-mannose + N(4)-(alpha-D-Man-(1->3)-[alpha-D-Man-(1->2)-alpha-D-Man-(1->3)-[alpha-D-Man-(1->6)]-alpha-D-Man-(1->6)]-beta-D-Man-(1->4)-beta-D-GlcNAc-(1->4)-beta-D-GlcNAc)-L-Asn residue = N(4)-(alpha-D-Man-(1->2)-alpha-D-Man-(1->3)-[alpha-D-Man-(1->2)-alpha-D-Man-(1->3)-[alpha-D-Man-(1->6)]-alpha-D-Man-(1->6)]-beta-D-Man-(1->4)-beta-D-GlcNAc-(1->4)-beta-D-GlcNAc)-L-Asn residue + H2O
Mass and charge balanced.
Compounds:
- beta-D-mannose (MNXM731842; chebi:28563), C6H12O6, charge 0, SMILES OC[C@H]1O[C@@H](O)[C@@H](O)[C@@H](O)[C@@H]1O
- N(4)-(alpha-D-Man-(1->3)-[alpha-D-Man-(1->2)-alpha-D-Man-(1->3)-[alpha-D-Man-(1->6)]-alpha-D-Man-(1->6)]-beta-D-Man-(1->4)-beta-D-GlcNAc-(1->4)-beta-D-GlcNAc)-L-Asn residue (MNXM742296; chebi:139498), C56H92N4O42*2, charge 0, SMILES [*]N[C@@H](CC(=O)N[C@@H]1O[C@H](CO)[C@@H](O[C@@H]2O[C@H](CO)[C@@H](O[C@@H]3O[C@H](CO[C@H]4O[C@H](CO[C@H]5O[C@H](CO)[C@@H](O)[C@H](O)[C@@H]5O)[C@@H](O)[C@H](O[C@H]5O[C@H](CO)[C@@H](O)[C@H](O)[C@@H]5O[C@H]5O[C@H](CO)[C@@H](O)[C@H](O)[C@@H]5O)[C@@H]4O)[C@@H](O)[C@H](O[C@H]4O[C@H](CO)[C@@H](O)[C@H](O)[C@@H]4O)[C@@H]3O)[C@H](O)[C@H]2NC(C)=O)[C@H](O)[C@H]1NC(C)=O)C([*])=O
- N(4)-(alpha-D-Man-(1->2)-alpha-D-Man-(1->3)-[alpha-D-Man-(1->2)-alpha-D-Man-(1->3)-[alpha-D-Man-(1->6)]-alpha-D-Man-(1->6)]-beta-D-Man-(1->4)-beta-D-GlcNAc-(1->4)-beta-D-GlcNAc)-L-Asn residue (MNXM742295; chebi:139497), C62H102N4O47*2, charge 0, SMILES [*]N[C@@H](CC(=O)N[C@@H]1O[C@H](CO)[C@@H](O[C@@H]2O[C@H](CO)[C@@H](O[C@@H]3O[C@H](CO[C@H]4O[C@H](CO[C@H]5O[C@H](CO)[C@@H](O)[C@H](O)[C@@H]5O)[C@@H](O)[C@H](O[C@H]5O[C@H](CO)[C@@H](O)[C@H](O)[C@@H]5O[C@H]5O[C@H](CO)[C@@H](O)[C@H](O)[C@@H]5O)[C@@H]4O)[C@@H](O)[C@H](O[C@H]4O[C@H](CO)[C@@H](O)[C@H](O)[C@@H]4O[C@H]4O[C@H](CO)[C@@H](O)[C@H](O)[C@@H]4O)[C@@H]3O)[C@H](O)[C@H]2NC(C)=O)[C@H](O)[C@H]1NC(C)=O)C([*])=O
- H2O (WATER; mnx:WATER), H2O, charge 0, SMILES [H]O[H]

The same reaction in each source database:
- MetaCyc RXN-18920: Man7GlcNAc2-[protein] (isomer 7A1,2,3B2) + H2O => Man6(GlcNAc)2-[protein] (isomer 6A1,2B2) + beta-D-mannopyranose
- ModelSEED rxn45199: H2O + Man7GlcNAc2-protein-A123B2 = beta-D-Mannose + Man6-GlcNAc2-protein-A12B2
